MAML3 (mastermind-like 3 (Drosophila))
Signalling relations curated in SPIKE. Organism: Homo sapiens.

- Member of: MAML (family)
- Interacts with: CDC20 (Y2H) [PMID 17145710]; NOTCH4 [PMID 12370315]; NOTCH3 [PMID 12370315]; NOTCH2 [PMID 12370315]; NOTCH1 [PMID 12370315]